Ligand: L-Leucine
Organism: Mus musculus

Receptors in cell-cell communication lists:
Slc1a5 (Neutral amino acid transporter B(0)): listed by MEBOCOST; metabolite transporter; PMID 33953707, 30071532, 30470977
Slc3a2 (Amino acid transporter heavy chain SLC3A2): listed by MEBOCOST; metabolite transporter; PMID 33953707
Slc43a1 (Large neutral amino acids transporter small subunit 3): listed by MEBOCOST; metabolite transporter; PMID 31997805
Slc43a2 (Large neutral amino acids transporter small subunit 4): listed by MEBOCOST; metabolite transporter
Slc7a5 (Large neutral amino acids transporter small subunit 1): listed by MEBOCOST; metabolite transporter; PMID 33953707